madecassic acid
Rattus norvegicus, Comparative Toxicogenomics Database, MeSH C001669

Madecassic acid results in increased expression of mRNA:
- Bcl2 (PMID 38527925)
